Class I PI3Ks activated by receptor tyrosine kinases, such as epidermal growth factor receptor, can phosphorylate PI 4,5-bisphosphate to yield PI 3,4,5-triphosphate in the cell membrane
Tea polyphenols and their chemopreventive and therapeutic effects on colorectal cancer. Shi-Tong Wang, et al. World J Gastroenterol. 2020 Feb 14;26(6):562-597. PMC7029350, F5

The class I PI3Ks activated by receptor tyrosine kinases, such as epidermal growth factor receptor, can phosphorylate PI 4,5-bisphosphate to yield PI 3,4,5-triphosphate in the cell membrane[]. The activation of PI3K results in the phosphorylation of two key residues on Akt1, T308 in the activation loop (or T-loop) of the catalytic protein kinase core and S473 in a C-terminal hydrophobic motif[]. PDK1 at T308 and mTOR complex 2 (mTORC2) at S473 can activate Akt[]. Phosphorylated Akt activates a multitude of downstream targets, such as the mTOR complex 1 (mTORC1), BAD, GSK3β. Tea polyphenols (TPs) can inhibit PI3K/Akt signaling by interrupting receptor tyrosine kinases (RTKs) and G protein-coupled receptors. TPs can inhibit RTKs not only directly but also indirectly by binding to 67 kDa laminin receptor. Moreover, TPs can activate the regulators of G protein signaling to negatively regulate the pathway. In addition, TPs can bind to the Met receptor to inhibit PI3K activation. PIP2: PI 4,5-bisphosphate; PIP3: PI 3,4,5-triphosphate; TP: Tea polyphenol; RGS: Regulators of G protein signaling; 67LR: 67 kDa laminin receptor; GPCR: G protein-coupled receptor.

Candidate Homo sapiens genes, from OCR of the figure and alias matching: PDK1, BAD, GSK3B
